WT1 (Homo sapiens): relations recorded in Comparative Toxicogenomics Database
Pathway Commons computed the links between genes from records about chemicals. Many just mean that two genes share a chemical or a treatment in the cited papers.

WT1 controls expression of BASP1 [PMID 30090327]; MMP9 [PMID 30090327]; VEGFA [PMID 30090327].
WT1 has its expression controlled by CEBPA [PMID 32623605]; EPAS1 [PMID 30090327]; MIR191 [PMID 29277653, 30090327]; PDCD4 [PMID 17259349]; PIK3CA [PMID 20453058].
WT1 has its state changed by ACE [PMID 14738173, 19001523]; ADRB2 [PMID 17369603, 19001523]; ANXA1 [PMID 19001523, 21777521]; CAT [PMID 10899936, 19001523]; DUSP1 [PMID 19001523, 21911040]; EGF [PMID 17805209, 19001523]; FGF20 [PMID 12360478, 19001523]; GSTM2 [PMID 10905636, 19001523]; GSTM3 [PMID 10905636, 19001523]; HIF1A [PMID 19001523, 20042640]; HMOX1 [PMID 19001523, 19428335, 22155307]; HPGD [PMID 19001523, 19584167]; IL10 [PMID 7582491, 12548226, 19001523]; IL1A [PMID 8218930, 15167967, 19001523, 21513769]; IL1B [PMID 1515551, 7582491, 9266823, 11229466, 11854442, 12512699 and 25 more]; NOS2 [PMID 19001523, 21147091]; PDGFA [PMID 19001523, 19201774]; PLD1 [PMID 17640750, 19001523]; PLD2 [PMID 17640750, 19001523]; PTGES [PMID 17369862, 19001523, 19428335, 20042640]; PTGES2 [PMID 19001523]; PTGS1 [PMID 10231640, 10718109, 14508638, 16894348, 17084486, 19001523 and 1 more]; PTGS2 [PMID 7575673, 8621535, 8662662, 9266823, 9705326, 10231640 and 54 more]; SIRT1 [PMID 19001523, 20844277, 23257246]; SOD2 [PMID 14514642, 19001523].
WT1 has its state changed by TNF [PMID 1515551, 1993070, 9576062, 12743569, 15489888, 16492401 and 9 more]; VEGFA [PMID 19001523, 21681689].
WT1 is affected by (S)-naringenin [PMID 36235125]; 14-Deoxy-11,12-didehydroandrographolide [PMID 22101062]; 4,4'-sulfonyldiphenol [PMID 31601247]; Arsenic Trioxide [PMID 11940349, 16966277, 20471514]; CGP 52608 [PMID 28238834]; Copper [PMID 20971185]; Manganese [PMID 17175027]; N(alpha)-methyl-L-tryptophan [PMID 31054353]; Resveratrol [PMID 23557933]; S-(1,2-dichlorovinyl)-L-cysteine [PMID 35811015]; all-trans-retinoic acid [PMID 12644474, 14646600, 15749674, 15770638, 15855632, 15894607 and 3 more]; arsenite(3-) [PMID 23974009]; benzo[a]pyrene [PMID 27901495]; benzo[e]pyrene [PMID 30157460]; bisdemethoxycurcumin [PMID 18034345]; bisphenol A [PMID 31601247, 36235125, 36982678]; bortezomib [PMID 17629554, 20471514, 20977926, 25913414]; cannabidiol [PMID 34871667]; carbamazepine [PMID 25979313]; cobalt dichloride [PMID 12738801]; colforsin daropate hydrochloride [PMID 15961562]; curcumin [PMID 18034345, 19196508]; demethoxycurcumin [PMID 18034345]; desferrioxamine B [PMID 12738801]; dioxygen [PMID 12738801, 17175027].
WT1 is affected by fulvestrant [PMID 31601247]; imatinib methanesulfonate [PMID 15329907]; lead(0) [PMID 31636367]; lipopolysaccharide [PMID 35811015]; malathion [PMID 32069766]; manganese(II) chloride [PMID 17175027]; methapyrilene [PMID 30157460]; progesterone [PMID 14662165]; prostaglandin E2 [PMID 19001523]; quercetin [PMID 36982678]; sirolimus [PMID 15782132, 18927120]; sodium arsenite [PMID 11241755, 12016162, 16876216, 16966277, 29277653, 30090327]; staurosporine [PMID 12914969]; trichostatin A [PMID 24935251]; triclosan [PMID 30510588]; valproic acid [PMID 28001369, 29154799, 32623605].
WT1 is in a complex with CYP19A1; RORA; STAR.